dimethylnonatriene synthase  (Dimethylnonatriene synthase, CYP82G1, UniProt Q9LSF8)

Organism: Arabidopsis thaliana
EC: 1.14.14.59, 1.14.14.58

Function
Involved in the biosynthesis of homoterpenes, attractants of herbivores parasitoids and predators (e.g. predatory mites and parasitoid wasps) (PubMed:21334702). Catalyzes the conversion of the C20 (E,E)-geranyllinalool to C16-homoterpene 4,8,12-trimethyltrideca-1,3,7,11-tetraene (TMTT) of the C15 (E)-nerolidol to C11-homoterpene (E)-4,8-dimethyl-1,3,7-nonatriene (DMNT); these volatile compounds are produced upon insect herbivore attack and emitted from flowers and vegetative tissues during herbivore feeding (PubMed:21088219). Required during resistance responses to the fungus Alternaria brassicae (PubMed:29271603). Prevents oviposition of the phloem-feeding insect cabbage whitefly (Aleyrodes proletella) (PubMed:26699853).

Reactions catalysed
(E,E)-Geranyllinalool + Oxygen + Reduced flavoprotein => (E,E)-4,8,12-Trimethyltrideca-1,3,7,11-tetraene + But-3-en-2-one + Oxidized flavoprotein + 2 Water

Transport
(E,E)-Geranyllinalool [Cytosol] + Oxygen [Cytosol] + Reduced flavoprotein [Cytosol] => (E,E)-4,8,12-Trimethyltrideca-1,3,7,11-tetraene [Extracellular Space] + But-3-en-2-one [Extracellular Space] + Oxidized flavoprotein [Extracellular Space] + 2 Water [Extracellular Space]; enzyme in Cell Membrane